# (Neu5Ac)4
KEGG glycan G05571

Properties:
* Mass: 1183
* Composition: (Neu5Ac)4

Cross-references:
* CCSD
* GlyTouCan: G48082XQ
* JCGGDB: JCGG-STR030080
